Candidate Homo sapiens genes, from OCR of the figure and alias matching: FRS2, GRB2, GAB1

Caption: The FGFR signaling pathway. FGF ligands bind to FGFR to induce receptor dimerization. This dimerization leads to autophosphorylation of the intracellular kinase domains. FRS2 binds to the phosphorylated kinase domains and serves as a scaffold for ERK and AKT signaling. PLCƔ also binds to the phosphorylated kinase domain, ultimately leading to the activation of protein kinase C (PKC)
Paper: Breast Cancer Progression by the FGF/FGFR Axis: A Metabolic Perspective. Jennifer E. Tuokkola, et al. J Mammary Gland Biol Neoplasia. 2025 Dec 10;31(1). PMC12804323, F2
Pathway figure: FGFR signaling pathway
